Isopentenyl diphosphate biosynthesis via DXP pathway in Xanthomonas oryzae pv. oryzae (strain PXO99A)

Class: Isoprenoid biosynthesis

Sub-pathway: isopentenyl diphosphate from 1-deoxy-D-xylulose 5-phosphate
Step 1 of 6: 1-deoxy-D-xylulose 5-phosphate reductoisomerase, gene dxr (PXO_01125), UniProt B2SR05, EC 1.1.1.267
  1-deoxy-D-xylulose 5-phosphate + NADPH + H(+) => 2-C-methyl-D-erythritol 4-phosphate + NADP(+) [RHEA:13717]
  Cofactors: Mg(2+), Mn(2+)
  Evidence for the pathway: by sequence model
Step 2 of 6: 2-C-methyl-D-erythritol 4-phosphate cytidylyltransferase, gene ispD (PXO_00169), UniProt B2SUA8, EC 2.7.7.60
  2-C-methyl-D-erythritol 4-phosphate + CTP + H(+) = 4-CDP-2-C-methyl-D-erythritol + diphosphate [RHEA:13429]
  Function: Catalyzes the formation of 4-diphosphocytidyl-2-C-methyl-D-erythritol from CTP and 2-C-methyl-D-erythritol 4-phosphate (MEP).
  Evidence for the pathway: by sequence model
Step 4 of 6: 2-C-methyl-D-erythritol 2,4-cyclodiphosphate synthase, gene ispF (PXO_00168), UniProt B2SUA9, EC 4.6.1.12
  4-CDP-2-C-methyl-D-erythritol 2-phosphate = 2-C-methyl-D-erythritol 2,4-cyclic diphosphate + CMP [RHEA:23864]
  Cofactors: a divalent metal cation
  Evidence for the pathway: by sequence model
Step 6 of 6: 4-hydroxy-3-methylbut-2-enyl diphosphate reductase, gene ispH (PXO_05537), UniProt B2STC6, EC 1.17.7.4
  isopentenyl diphosphate + 2 oxidized [2Fe-2S]-[ferredoxin] + H2O = (2E)-4-hydroxy-3-methylbut-2-enyl diphosphate + 2 reduced [2Fe-2S]-[ferredoxin] + 2 H(+) [RHEA:24488]
  dimethylallyl diphosphate + 2 oxidized [2Fe-2S]-[ferredoxin] + H2O = (2E)-4-hydroxy-3-methylbut-2-enyl diphosphate + 2 reduced [2Fe-2S]-[ferredoxin] + 2 H(+) [RHEA:24825]
  Cofactors: [4Fe-4S] cluster
  Evidence for the pathway: by sequence model
